Resolvin E

SwissLipids class SLM:000782221.
Abbreviation: RvE
Parent class: Eicosanoid derivatives; Resolvin
LIPID MAPS: LMFA0314
Lipid structures in the class: 4